Reaction: 6-aminopenicillanate + Carboxylates = a penicillin + H2O
Not balanced or not checked.
Compounds:
- 6-aminopenicillanate (MNXM2495; chebi:57869), C8H12N2O3S, charge 0, SMILES CC1(C)S[C@@H]2[C@H]([NH3+])C(=O)N2[C@H]1C(=O)[O-]
- Carboxylates (MNXM496984; seedM:cpd26675), CHO2*, charge 0, SMILES [*]C(=O)O[H]
- a penicillin (MNXM96383; chebi:51356), C9H10N2O4S*, charge -1, SMILES [*]C(=O)N[C@@H]1C(=O)N2[C@@H]1SC(C)(C)[C@@H]2C(=O)[O-]
- H2O (WATER; mnx:WATER), H2O, charge 0, SMILES [H]O[H]

The same reaction in each source database:
- ModelSEED: H2O + PENICILLIN = 6-Aminopenicillanate + Carboxylates

Names: ampicillin acylase; PENICILLIN-AMIDASE-RXN.c; alpha-acylamino-beta-lactam acylhydrolase; benzylpenicillin acylase; novozym 217; penicillin acylase; penicillin amidase; penicillin amidohydrolase; semacylase
EC numbers: 3.5.1.11 (penicillin amidase)
Source identifiers: ModelSEED rxn20507
MetaNetX MNXR175623
